Candidate Homo sapiens genes, from OCR of the figure and alias matching: TLR4, ATF6, MYD88, TIRAP, IL6, TNF, XBP1, ATF4

Caption: TLR4 and TLR2 activate the transcription factor XBP1 by selectively activating the IRE1 kinase while suppressing the other branches of the ER-stress pathway. Because of the absence of the other ER-signaling pathways, the activation of IRE1 and XBP1 does not contribute to an ER-stress response. However, activated XBP1 amplifies TLR signaling by enhancing cytokine production.
Paper: Regulation of Innate Immunity by signaling pathways emerging from the endoplasmic reticulum. Fabio Martinon, et al. Curr Opin Immunol. ;23(1):35-40. PMC3042531, F3
Pathway figure: Regulation of Innate Immunity by signaling pathways emerging from the endoplasmic reticulum.
